Disassembly of the destruction complex and recruitment of AXIN to the membrane

Organism: Homo sapiens
Source: Reactome R-HSA-4641262; GO: canonical Wnt signaling pathway (GO:0060070)

Upon stimulation with WNT ligand, AXIN and GSK3beta are recruited to the plasma membrane through interaction with DVL (Tamai et al, 2004; Mao et al, 2001; reviewed in He et al, 2004). Polymerization of membrane-associated DVL and GSK3beta- and CSNK1-mediated phosphorylation of LRP5/6 establish a feed-forward mechanism for enhanced membrane recruitment of AXIN upon WNT signaling (Tamai et al, 2004; Cong et al, 2004; Zeng et al, 2005; Bilic et al, 2007). In Xenopus oocytes, but not necessarily all sytems, AXIN is present in limiting concentrations and is considered rate limiting for the assembly of the destruction complex (Lee et al, 2003; Benchabane et al, 2008; Tan et al, 2012; reviewed in MacDonald et al, 2009). The recruitment of AXIN away from the destruction complex upon WNT stimulation effectively destabilizes the destruction complex and contributes to the accumulation of free beta-catenin (Kikuchi, 1999; Lee et al, 2003). AXIN association with the destruction complex is also regulated by phosphorylation. In the active destruction complex, AXIN is phosphorylated by GSK3beta; dephosphorylation by protein phosphatase 1 (PP1) or protein phosphatase 2A (PP2A) destabilizes the interaction of AXIN with the other components of the destruction complex and promotes its disassembly (Luo et al, 2007; Willert et al, 1999; Jho et al, 1999). Free AXIN is also subject to degradation by the 26S proteasome in a manner that depends on the poly-ADP-ribosylating enzymes tankyrase 1 and 2 (Huang et al, 2009).
References, PMID: 19759537, 10581160, 18234723, 17569865, 16341017, 19619488, 14731402, 10421629, 14551908, 15084453, 11336703, 15459103, 17318175, 10647780, 22363759

Part of: TCF dependent signaling in response to WNT

Steps, following the curated links (steps without a link are placed after those that make their inputs):

Step 1: PP2A dephosphorylates AXIN, APC and CTNNB1 in the destruction complex
p-S33,S37,T41,S45 CTNNB1:p-AXIN:CK1alpha:GSK3B:phospho-ub-APC (20 aa repeat region):PP2A:AMER1 complex → CTNNB1:AXIN:GSK3:CK1alpha:ub-APC:PP2A:AMER1 complex
Compartment: cytosol
Enzyme or catalyst: p-S33,S37,T41,S45 CTNNB1:p-AXIN:CK1alpha:GSK3B:phospho-ub-APC (20 aa repeat region):PP2A:AMER1 complex, protein serine/threonine phosphatase activity (active unit: PP2A) (EC 3.1.3.16)
AXIN is believed to be dephosphorylated upon WNT pathway stimulation, decreasing its affinity for beta-catenin (Willert et al, 1999; Jho et al 1999). AXIN has been shown to be a direct target of GSK3beta in vitro (Ikeda et al, 1998; Jho et al, 1999). In the absence of a WNT signal AXIN is phosphorylated at Thr519 and Ser524 by GSK3beta and at Ser531 by an unknown kinase. Mutation of these sites decreases the binding to beta-catenin and results in increased TCF-dependent signaling (Jho et al, 1999).
The destruction complex phosphatase PP2A has been implicated as both a positive and negative regulator of WNT and is a candidate for the WNT-dependent dephosphorylation of AXIN (Willert et al, 1999; reviewed in Kimelman and Xu, 2006; MacDonald et al, 2009). Stimulation of the WNT pathway leads to changes in AXIN mobility that are reproduced in vitro by dephosphorylation of immunoprecipitated AXIN by PP2A. Consistent with this, treatment of cells with the PP2A inhibitor okadaic acid blocks the dephosphorylation of AXIN upon treatment with WNT3A (Willert et al, 1999). Stimulation of the WNT pathway results in the recovery of less AXIN in a beta-catenin pulldown, and the AXIN that is isolated in this way is exclusively the phosphorylated form (Willert et al, 1999). In addition to dephosphorylating AXIN, PP2A has also been shown to dephosphorylate beta-catenin itself, as well as APC (Su et al, 2008; Ikeda et al, 2000).
Another candidate for the dephosphorylation of AXIN is PP1. PP1 interacts with AXIN and PP1-dependent dephosphorylation of AXIN decreases the AXIN-GSK3beta interaction and inhibits beta-catenin phosphorylation (Luo et al, 2007).
Where:
  p-S33,S37,T41,S45 CTNNB1:p-AXIN:CK1alpha:GSK3B:phospho-ub-APC (20 aa repeat region):PP2A:AMER1 complex = complex of GSK3B, p-S33,S37,T41,S45 CTNNB1, p-ub-APC, PP2A, AMER1, CSNK1A1, p-T481,S486,S493-AXIN1
  p-S33,S37,T41,S45 CTNNB1: with O-phospho-L-serine at 45, O-phospho-L-threonine at 41, O-phospho-L-serine at 37, O-phospho-L-serine at 33
  p-ub-APC: with phosphorylated residue, ubiquitinylated lysine
  PP2A = complex of PP2A regulatory subunit B56, PP2A-catalytic subunit C, PP2A-subunit A
  PP2A regulatory subunit B56 = any of PPP2R5A, PPP2R5B, PPP2R5D, PPP2R5C, PPP2R5E
  PP2A-catalytic subunit C = any of PPP2CA, PPP2CB
  PP2A-subunit A = any of PPP2R1A, PPP2R1B
  p-T481,S486,S493-AXIN1: with O-phospho-L-threonine at 481, O-phospho-L-serine at 486, O-phospho-L-serine at 493
  CTNNB1:AXIN:GSK3:CK1alpha:ub-APC:PP2A:AMER1 complex = complex of CTNNB1, AXIN:GSK3:CK1alpha:ub-APC:PP2A:AMER1 complex
  AXIN:GSK3:CK1alpha:ub-APC:PP2A:AMER1 complex = complex of GSK3B, PP2A, AXIN1, K63polyUb-APC, AMER1, CSNK1A1
  K63polyUb-APC: with ubiquitinylated lysine
References, PMID: 9482734, 10581160, 17318175, 17143292, 19619488, 10421629, 10698523, 19061640
Next: step 2

Step 2: Beta-catenin is released from the destruction complex
CTNNB1:AXIN:GSK3:CK1alpha:ub-APC:PP2A:AMER1 complex → CTNNB1 + GSK3B:AXIN1 + PP2A + K63polyUb-APC + AMER1 + CSNK1A1
Compartment: cytosol
Positive regulators: WNT:FZD:p10S/T-LRP5/6:DVL:AXIN:GSK3B [plasma membrane] (active unit: WNT:FZD:LRP5/6:DVL)
Stimulation of the WNT pathway results in the recruitment of the GSK3beta:AXIN complex to the membrane (Willert et al, 1999; Schwarz Romond et al, 2007; Bilic et al, 2007; reviewed in Saito-Diaz et al, 2013). Activation of WNT signaling is believed to transiently inhibit GSK3beta kinase activity preventing its phosphorylation of beta-catenin (described in detail in the pathway "Degradation of beta-catenin by the destruction complex"; Piao et al, 2008; reviewed in Saito-Diaz et al, 2013). Inhibition of GSK3beta activity also prevents phosphorylation of AXIN allowing the constitutive dephosphorylation of AXIN at GSK3beta-dependent phosphorylation sites by PP2A predominate. This is believed to weaken the interaction between AXIN and beta-catenin (Willert et al, 1999). AXIN has also been shown to be dephosphorylated by PP1 at several serinve residues initially phosphorylated by CSNK1. The dephosphorylation by PP1 weakens the interaction between AXIN-GSK3beta and inhibits beta-catenin phosphorylation/degradation (Luo et al, 2007; reviewed in Huang et al, 2008). A recent study suggests that sustained inactivation of GSK3beta may result from its sequestration in multivesicular bodies (Taelman et al, 2010; reviewed in Niehrs and Acebon, 2010; Schuldt, 2011). Together, these changes destabilize the destruction complex and allow beta-catenin to accumulate.
Where:
  GSK3B:AXIN1 = complex of GSK3B, AXIN1
  WNT:FZD:p10S/T-LRP5/6:DVL:AXIN:GSK3B = complex of p10S/T-LRP5/6, pp-DVL, GSK3B:AXIN1, canonical WNTs, canonical FZD receptors
  p10S/T-LRP5/6 = any of p-10S-LRP5, p-10S-LRP6
  p-10S-LRP5: with 5 x O-phospho-L-serine, 5 x O-phospho-L-threonine
  p-10S-LRP6: with O-phospho-L-serine at 1490, O-phospho-L-threonine at 1479, O-phospho-L-threonine at 1493, 3 x O-phospho-L-threonine, 4 x O-phospho-L-serine
  pp-DVL = any of pp-DVL1, pp-DVL2, pp-DVL3
  pp-DVL1: with 2 x phosphorylated residue
  pp-DVL2: with 2 x phosphorylated residue
  pp-DVL3: with 2 x phosphorylated residue
  canonical WNTs = any of N4GlycoAsn-PalmS WNT1, N4GlycoAsn-PalmS WNT3A, N4GlycoAsn-PalmS WNT8A, N4GlycoAsn-PalmS WNT8B
  N4GlycoAsn-PalmS WNT1: with N4-glycosyl-L-asparagine, O-palmitoleyl-L-serine at 224
  N4GlycoAsn-PalmS WNT3A: with N4-glycosyl-L-asparagine, O-palmitoleyl-L-serine at 209
  N4GlycoAsn-PalmS WNT8A: with N4-glycosyl-L-asparagine, O-palmitoleyl-L-serine at 186
  N4GlycoAsn-PalmS WNT8B: with N4-glycosyl-L-asparagine, O-palmitoleyl-L-serine at 186
  canonical FZD receptors = any of FZD1, FZD2
References, PMID: 21183076, 18339531, 19107203, 17318175, 21252990, 23256519, 17569865, 21183070, 10421629, 17529994
Next: step 3
Leads on, in another pathway, to: Beta-catenin translocates to the nucleus (in TCF dependent signaling in response to WNT)

Step 3: DVL recruits GSK3beta:AXIN1 to the receptor complex
GSK3B:AXIN1 [cytosol] + WNT:FZD:LRP5/6:DVL [plasma membrane] → WNT:FZD:LRP5/6:DVL:AXIN:GSK3B [plasma membrane]
The DIX domains of DVL and AXIN interact and this interaction brings GSK3beta:AXIN1 to the receptor complex (Schwarz-Romond et al, 2007). Subsequently, sequential phosphorylation of LRP5/6 by GSK3beta and CSNK1 generates high affinity AXIN binding sites and functions to amplify recruitment to the membrane (Mao et al, 2001; Zeng et al, 2008). In some models, this recruitment of AXIN to the membrane is facilitated by clustering of DVL and/or LRP5/6 into a 'signalosome' (Bilic et al, 2007).
Where:
  WNT:FZD:LRP5/6:DVL = complex of pp-DVL, WNT:FZD:LRP5/6
  WNT:FZD:LRP5/6 = complex of LRP5/6, canonical WNTs, canonical FZD receptors
  LRP5/6 = any of LRP6, LRP5
  WNT:FZD:LRP5/6:DVL:AXIN:GSK3B = complex of GSK3B:AXIN1, WNT:FZD:LRP5/6:DVL
References, PMID: 11336703, 18077588, 17569865, 17529994
Follows, from another pathway: FZD recruits DVL to the receptor complex (in TCF dependent signaling in response to WNT)
Next: step 4

Step 4: Phosphorylation of LRP5/6 cytoplasmic domain by membrane-associated GSK3beta
5 ATP [cytosol] + WNT:FZD:LRP5/6:DVL:AXIN:GSK3B [plasma membrane] → 5 ADP [cytosol] + WNT:FZD:p5S/T-LRP5/6:DVL:AXIN:GSK3B [plasma membrane]
Enzyme or catalyst: WNT:FZD:LRP5/6:DVL:AXIN:GSK3B [plasma membrane], protein serine/threonine kinase activity (active unit: GSK3B) (EC 2.7.11.-)
LRP5/6 contains 5 PPP(S/T)PxS motifs in its intracellular domain which have been shown to be phosphorylated by a membrane-associated pool of GSK3beta. Individual phosphorylation of each of these motifs promotes interaction with AXIN and stimulates WNT signaling as assessed by activation of a TCF/beta-catenin responsive reporter (Tamai et al, 2004; Zeng et al, 2005; MacDonald et al, 2008). In the context of full length LRP6, phosphorylation of the five motifs shows cooperative stimulation of AXIN binding and WNT signaling. GSK3beta-mediated phosphorylation of LRP6 is thought to prime the receptor for subsequent phosphorylation by CSNK1 (Zeng et al, 2005; reviewed in He et al, 2004).
Where:
  WNT:FZD:p5S/T-LRP5/6:DVL:AXIN:GSK3B = complex of pp-DVL, GSK3B:AXIN1, p5S/T-LRP5/6, canonical WNTs, canonical FZD receptors
  p5S/T-LRP5/6 = any of p-5S-LRP5, p-5S-LRP6
  p-5S-LRP5: with 3 x O-phospho-L-serine, 2 x O-phospho-L-threonine
  p-5S-LRP6: with O-phospho-L-serine at 1490, 2 x O-phospho-L-serine, 2 x O-phospho-L-threonine
References, PMID: 15084453, 16341017, 14731402, 18362152
Next: step 5

Step 5: Phosphorylation of LRP5/6 cytoplasmic domain by CSNKI
WNT:FZD:p5S/T-LRP5/6:DVL:AXIN:GSK3B [plasma membrane] + 5 ATP [cytosol] → 5 ADP [cytosol] + WNT:FZD:p10S/T-LRP5/6:DVL:AXIN:GSK3B [plasma membrane]
Enzyme or catalyst: CSNK1G2 [plasma membrane], protein serine/threonine kinase activity (EC 2.7.11.-)
After being phosphorylated by GSK3beta on the PPPSP motifs, LRP6 (and by extension LRP5) is phosphorylated at up to 5 sites by a member of the CSNK1 family (Davidson et al, 2005). One screen identified CSNK1gamma as a candidate kinase, while another study showed that CSNK1alpha, delta and epsilon contribute to this phosphorylation step (Davidson et al, 2005; Zeng et al, 2005). This sequential phosphorylation of LRP5/6 by GSK3beta and CSNK1 generates a high affinity binding site for AXIN, thereby amplifying the recruitment of AXIN to the membrane. This is thought to promote the disassembly of the destruction complex, and the activation of WNT signaling (Mao et al, 2001; Tamai et al, 2004; Bilic et al, 2007; reviewed in He et al, 2004).
References, PMID: 16341016, 15084453, 11336703, 17569865, 16341017, 14731402
Next: step 2

Step 6: FRAT proteins bind GSK3beta
GSK3B + FRAT1,2 → FRAT1,2:GSK3beta
Compartment: cytosol
The FRAT genes, which were initially identified as a target of Frequent Rearrangement in Advanced T-cell lymphoma, encode potent activators of canonical WNT signaling and are highly conserved in vertebrates. Xenopus and zebrafish each have one FRAT gene, while the human and mouse genomes contains two and three, respectively (Jonkers et al, 1997; reviewed in van Amerongen and Berns, 2005). Frat proteins activate WNT signaling by binding to GSK3beta and inhibiting its phosphorylation of beta-catenin (Yost et al, 1998; van Amerongen et al, 2004). The interaction with GSK3beta is mediated by a highly conserved IKEA box in the C-terminal domain of FRAT (Yost et al, 1998; van Amerongen et al, 2004; Thomas et al, 1999). This region of FRAT is able to compete with AXIN for binding to GSK3beta, suggesting a model where FRAT is able to destabilize the destruction complex by abrogating the GSK3beta-AXIN interaction (Farr et al, 2000; Thomas et al, 1999; Fraser at el, 2002; Ferkey et al, 2002). This model is supported by structural studies showing that AXIN and FRAT bind to the same region on the surface of GSK3beta (Bax et al, 2001; Dajani et al, 2003). Endogenous FRAT1 has also been shown to interact with DVL3, and this reaction persists in a FRAT1 mutant lacking the GSK3beta-interacting domain (Li et al, 1999). FRAT proteins may thus help bridge between GSK3beta’s role in the destruction complex and its role in activating signaling in response to WNT.
Despite the apparent importance of FRAT proteins in beta-catenin-dependent signaling, a triple FRAT knockout mouse shows no readily evident defects in canonical signaling and, unlike the GBP knockout in Xenopus, no overt phenotypic defects (van Amerongen et al, 2005; Yost et al, 1989). The in vivo role and significance of the FRAT proteins in WNT signaling remains to be resolved; it is worth noting, however, that FRAT proteins have also recently been shown to be involved in non-canonical WNT signaling in a GSK3beta-independent manner. It is possible that it is through this non-canonical role that FRAT proteins contribute to oncogenesis (van Amerongen et al, 2010; Walf-Vorderwülbecke et al, 2012).
Where:
  FRAT1,2 = any of FRAT2, FRAT1
  FRAT1,2:GSK3beta = complex of GSK3B, FRAT1,2
References, PMID: 11861647, 23074275, 10481074, 9635432, 15681612, 9034327, 11738041, 10684251, 10428961, 16082208, 15073180, 11707456, 12554650, 19802005

Step 7: WNT3A stimulates the caveolin-dependent internalization of FZD5:p-LRP6
WNT3A:FZD5:p-LRP6:GSK3B:AXIN:CAV1 [plasma membrane] → WNT3A:FZD5:p-LRP6:GSK3B:AXIN:CAV1 [early endosome membrane]
After stimulation by WNT3A, FZD5 and phosphorylated LRP6 are internalized from lipid rafts in a caveolin- and RAB5-dependent manner (Yamamoto et al, 2006; Yamamoto et al, 2008). Recruitment of CAV1 to the activated receptor complex inhibits the binding of beta-catenin to AXIN in the destruction complex, resulting in the accumulation of cytosolic beta-catenin and the induction of WNT-dependent signaling (Yamamoto et al, 2006; Yamamoto et al, 2008).
Where:
  WNT3A:FZD5:p-LRP6:GSK3B:AXIN:CAV1 = complex of N4GlycoAsn-PalmS WNT3A, FZD5, p-10S-LRP6, GSK3B:AXIN1, CAV1
References, PMID: 16890161, 18606139

Genes (31): AMER1, APC, AXIN1, CAV1, CSNK1A1, CSNK1G2, CTNNB1, DVL1, DVL2, DVL3, FRAT1, FRAT2, FZD1, FZD2, FZD5, GSK3B, LRP5, LRP6, PPP2CA, PPP2CB, PPP2R1A, PPP2R1B, PPP2R5A, PPP2R5B, PPP2R5C, PPP2R5D, PPP2R5E, WNT1, WNT3A, WNT8A, WNT8B